Inhibition, Nuclear factor kappa B (NF-kB) leads to Diminished differentiation of activated B lymphocytes
Key event relationship 3700, AOP-Wiki
Upstream event: Inhibition, Nuclear factor kappa B (NF-kB)
Downstream event: Diminished differentiation of activated B lymphocytes

Part of:
- PPARgamma activation leads to a diminished vaccine response (AOP 618)